RHEA:72123: O-butanoyl-(R)-carnitine(out) + Na(+)(out) = O-butanoyl-(R)-carnitine(in) + Na(+)(in)

Left side:
- O-butanoyl-(R)-carnitine [O-butanoyl-L-carnitine] (outside): CHEBI:21949; formula C11H21NO4, charge 0; SMILES CCCC(=O)O[C@H](CC(=O)[O-])C[N+](C)(C)C
- Na(+) [sodium(1+)] (outside): CHEBI:29101; formula Na, charge 1; SMILES [Na+]
Right side:
- O-butanoyl-(R)-carnitine [O-butanoyl-L-carnitine] (inside): CHEBI:21949; formula C11H21NO4, charge 0; SMILES CCCC(=O)O[C@H](CC(=O)[O-])C[N+](C)(C)C
- Na(+) [sodium(1+)] (inside): CHEBI:29101; formula Na, charge 1; SMILES [Na+]
Reaction SMILES (left to right): CCCC(=O)O[C@H](CC(=O)[O-])C[N+](C)(C)C.[Na+]>>CCCC(=O)O[C@H](CC(=O)[O-])C[N+](C)(C)C.[Na+]
Status: approved, transport across a membrane, chemically balanced.
Specific form of: an O-acyl-(R)-carnitine(out) + Na(+)(out) = an O-acyl-(R)-carnitine(in) + Na(+)(in) (RHEA:72107)

Enzymes curated in Swiss-Prot (3 proteins, 3 organisms):
- Homo sapiens (Human): SLC22A5, Organic cation/carnitine transporter 2 (O76082; experimental; PMID:17855766)
- Mus musculus (Mouse): Slc22a5, Organic cation/carnitine transporter 2 (Q9Z0E8; by similarity)
- Rattus norvegicus (Rat): Slc22a5, Organic cation/carnitine transporter 2 (O70594; by similarity)

Literature: PMID:10525100, PMID:17855766
